A KEGG ortholog group

## Pathways
Viral life cycle - HIV-1 (map03250)
Virion - Hepatitis viruses (map03272)
Endocytosis (map04144)
Peroxisome - yeast (map04149)

## Diseases
Primary microcephaly (H00269)

## Functional classification
KEGG Orthology (KO) > Brite Hierarchies > Protein families: genetic information processing > Membrane trafficking
KEGG Orthology (KO) > Brite Hierarchies > Protein families: signaling and cellular processes > Exosome
Membrane trafficking > Endosome - Lysosome transport > Endosomal sorting complexes required for transport (ESCRT) > ESCRT associated proteins
Exosome > Exosomal proteins > Proteins found in most exosomes

This ortholog is programmed cell death 6-interacting protein.
KEGG ortholog K12200
Symbol: PDCD6IP, ALIX, RIM20

## Genes in model organisms
Homo sapiens (human): PDCD6IP
Mus musculus (house mouse): Pdcd6ip
Drosophila melanogaster (fruit fly): ALiX
Caenorhabditis elegans (nematode): alx-1
Saccharomyces cerevisiae (budding yeast): RIM20
Arabidopsis thaliana (thale cress): AT1G15130
Rattus norvegicus (rat): Pdcd6ip
Danio rerio (zebrafish): pdcd6ip
Schizosaccharomyces pombe (fission yeast): alx1
Oryza sativa japonica (Japanese rice): 4330097, 4348999

## References
Usami Y et al. Potent rescue of human immunodeficiency virus type 1 late domain mutants by ALIX/AIP1 depends on its CHMP4 binding site. J Virol 81:6614-22 (2007) doi:10.1128/JVI.00314-07
